POLD1: pathway-derived functional interactions
Reactome functional interaction network. Organism: Homo sapiens.

POLD1 acts on [catalysis, same complex, shared input] PCNA, POLA1, POLA2, PRIM1, PRIM2, RPA1, RPA2, RPA3.
POLD1 acts on and is acted on by [activation, catalysis, same complex, shared input] RPS27A, UBA52, UBB, UBC.
POLD1 acts on and is acted on by [catalysis, same complex, shared input] POLD2, POLD3, POLD4.
POLD1 is acted on by [activation, catalysis] WRN.
POLD1 is acted on by [activation] PCLAF.
POLD1 is acted on by [catalysis, same complex, shared input] FEN1, LIG1.
POLD1 is acted on by [catalysis] BLM, CIAO1, CIAO2B, CIAO3, LIG3, MMS19, XRCC1.
POLD1 is acted on by [expression control] TP53.
POLD1 is functionally linked, without direction, to [same complex, shared input] ACD, APEX1, AQR, CCNH, CDK7, CHD1L, CUL4A, CUL4B, DDB1, DDB2, DNA2, DTL, ERCC1, ERCC2, ERCC3, ERCC4, ERCC5, ERCC6, ERCC8, GTF2H1, GTF2H2, GTF2H3, GTF2H4, GTF2H5, ISY1, MNAT1, PARP1, POLR2A, POLR2B, POLR2C, POLR2D, POLR2E, POLR2F, POLR2G, POLR2H, POLR2I, POLR2J, POLR2K, POLR2L, POT1, PPIE, PRPF19, RAD18, RBX1, RFC1, RFC2, RFC3, RFC4, RFC5, TCEA1, TERF1, TERF2, TERF2IP, TINF2, UBE2B, USP7, UVSSA, XAB2, XPA, ZNF830.
POLD1 is functionally linked, without direction, to [shared input] NUBP1, NUBP2, POLB.